Relations of Homo sapiens LINC01347 in Comparative Toxicogenomics Database, through Pathway Commons

LINC01347 is affected by N,N-diethyl-m-toluamide [PMID 28991164]; benzo[a]pyrene [PMID 27901495]; dicrotophos [PMID 28302478]; doxorubicin [PMID 29803840]; fipronil [PMID 28991164].